Ortholog: uncharacterized protein
KEGG ortholog K09899

[Genes in model organisms]
  Escherichia coli K-12 MG1655: yfbV
